zafirlukast
Homo sapiens, Comparative Toxicogenomics Database, MeSH C062735

Zafirlukast results in decreased activity of protein:
- ABCC2, ABCC3, ABCC4, SLC10A1, SLCO1B1, SLCO1B3, UGT1A3 (PMID 39023798)
- CYP2C19, CYP2C9, CYP3A4 (PMID 15370959)
- CYP1A1, CYP1B1 (PMID 33814510)
- ABCB11 (PMID 23956101)
- ABCB4 (PMID 28437613)
- CYP2C8 (PMID 15601807)

Zafirlukast results in increased expression of mRNA:
- BMP6, CXCL8, EREG, IL24, MET, PID1, PTGS2, SLPI (PMID 32816093)

Zafirlukast results in decreased expression of mRNA:
- IL1B, SLC7A11, TNFAIP6 (PMID 32816093)

Zafirlukast results in decreased expression of protein:
- EDN1 (PMID 12781059)
- RNASE3 (PMID 15612964)

Zafirlukast metabolite results in decreased activity of protein:
- CYP3A4 (PMID 16167835)

Zafirlukast binds to protein:
- CYSLTR1 (PMID 10825389)

Interactions in context:
- zafirlukast inhibits the reaction [ABCC1 protein results in decreased susceptibility to Vincristine] (PMID 15180633)
- zafirlukast inhibits the reaction [[Leukotriene D4 results in increased activity of CYSLTR1 protein] which results in increased expression of CXCL8 protein] (PMID 18704935)
- zafirlukast inhibits the reaction [[Uridine Diphosphate metabolite results in increased activity of CYSLTR1 protein] which results in increased expression of CXCL8 protein] (PMID 20083671)
- zafirlukast inhibits the reaction [CYP1A2 protein results in increased metabolism of Theophylline] (PMID 9701106)
- zafirlukast inhibits the reaction [CYP2C19 protein results in increased metabolism of Mephenytoin] (PMID 15370959)
- zafirlukast inhibits the reaction [CYP2C9 protein affects the metabolism of Diclofenac] (PMID 16081671)
- zafirlukast inhibits the reaction [CYP2C9 protein results in increased metabolism of Tolbutamide] (PMID 15370959)
- CYP3A4 protein results in increased metabolism of zafirlukast (PMID 16167835)
- zafirlukast inhibits the reaction [CYP3A4 protein results in increased metabolism of Midazolam] (PMID 15370959)
- alpha-pentyl-3-(2-quinolinylmethoxy)benzenemethanol inhibits the reaction [zafirlukast binds to and results in decreased activity of CYSLTR1 protein] (PMID 14718577)
- zafirlukast binds to and results in decreased activity of CYSLTR1 protein (PMID 10851239, 11006272, 11061985)
- [zafirlukast binds to and results in decreased activity of CYSLTR1 protein] which affects the abundance of Calcium (PMID 10509933)
- zafirlukast inhibits the reaction [CYSLTR1 protein promotes the reaction [Leukotriene D4 results in increased abundance of Calcium]] (PMID 15990778)
- zafirlukast inhibits the reaction [CYSLTR1 protein results in increased susceptibility to Leukotriene D4] (PMID 9647482)
- zafirlukast inhibits the reaction [Leukotriene D4 binds to and results in increased activity of CYSLTR1 protein] (PMID 10391245, 14718577, 18651869)
- zafirlukast inhibits the reaction [[Leukotriene D4 binds to and results in increased activity of CYSLTR1 protein] which results in increased abundance of Calcium] (PMID 10462554, 12853847, 20083671)
- zafirlukast inhibits the reaction [Leukotriene D4 binds to CYSLTR1 protein] (PMID 10825389, 11996896, 8384568)
- zafirlukast inhibits the reaction [[Leukotriene D4 results in increased activity of CYSLTR1 protein] which results in increased expression of IL6 protein] (PMID 18704935)
- zafirlukast inhibits the reaction [[Leukotriene D4 results in increased activity of CYSLTR1 protein] which results in increased expression of TNF protein] (PMID 18704935)
- zafirlukast inhibits the reaction [Leukotriene E4 binds to and results in increased activity of CYSLTR1 protein] (PMID 9620942)
- zafirlukast inhibits the reaction [[Uridine Diphosphate binds to and results in increased activity of CYSLTR1 protein] which results in increased abundance of Calcium] (PMID 20083671)
- zafirlukast binds to and results in decreased activity of CYSLTR2 protein (PMID 10851239)
- zafirlukast inhibits the reaction [Leukotriene D4 binds to CYSLTR2 protein] (PMID 10851239)
- zafirlukast inhibits the reaction [Leukotriene C4 results in increased expression of EDN1 mRNA] (PMID 11372388)
- zafirlukast inhibits the reaction [Leukotriene C4 results in increased expression of EDN1 protein] (PMID 11372388)
- [zafirlukast co-treated with Prednisone co-treated with Budesonide] inhibits the reaction [Antigens results in increased secretion of IFNG protein] (PMID 16160912)
- zafirlukast inhibits the reaction [[Oxygen deficiency co-treated with Blood Glucose deficiency] results in increased expression of MMP2 mRNA] (PMID 31816286)
- zafirlukast inhibits the reaction [[Oxygen deficiency co-treated with Blood Glucose deficiency] results in increased expression of MMP2 protein] (PMID 31816286)
- zafirlukast inhibits the reaction [[Oxygen deficiency co-treated with Blood Glucose deficiency] results in increased expression of MMP9 mRNA] (PMID 31816286)
- zafirlukast inhibits the reaction [[Oxygen deficiency co-treated with Blood Glucose deficiency] results in increased expression of MMP9 protein] (PMID 31816286)
- zafirlukast inhibits the reaction [[Oxygen deficiency co-treated with Blood Glucose deficiency] results in decreased expression of OCLN mRNA] (PMID 31816286)
- zafirlukast inhibits the reaction [[Oxygen deficiency co-treated with Blood Glucose deficiency] results in decreased expression of OCLN protein] (PMID 31816286)
- zafirlukast inhibits the reaction [SLC22A2 protein results in increased uptake of 4-(4-dimethylaminostyryl)-1-methylpyridinium] (PMID 21599003)
- zafirlukast inhibits the reaction [SLC47A1 protein results in increased uptake of 4-(4-dimethylaminostyryl)-1-methylpyridinium] (PMID 21599003)
- zafirlukast inhibits the reaction [SLC47A2 protein results in increased uptake of 4-(4-dimethylaminostyryl)-1-methylpyridinium] (PMID 21599003)
- zafirlukast inhibits the reaction [[Oxygen deficiency co-treated with Blood Glucose deficiency] results in decreased expression of TJP1 mRNA] (PMID 31816286)
- zafirlukast inhibits the reaction [[Oxygen deficiency co-treated with Blood Glucose deficiency] results in decreased expression of TJP1 protein] (PMID 31816286)

Effects on cell and tissue processes:
- zafirlukast inhibits the reaction [[Oxygen deficiency co-treated with Blood Glucose deficiency] results in decreased establishment of endothelial barrier], in Brain, Microvessels, Endothelial Cells (PMID 31816286)
- zafirlukast inhibits the reaction [[Oxygen deficiency co-treated with Blood Glucose deficiency] results in increased positive regulation of extracellular matrix disassembly], in Brain, Microvessels, Endothelial Cells (PMID 31816286)
- zafirlukast inhibits the reaction [[Oxygen deficiency co-treated with Blood Glucose deficiency] results in increased positive regulation of NF-kappaB transcription factor activity], in Brain, Microvessels, Endothelial Cells (PMID 31816286)
- zafirlukast inhibits the reaction [[Oxygen deficiency co-treated with Blood Glucose deficiency] results in increased positive regulation of protein localization to nucleus], in Brain, Microvessels, Endothelial Cells (PMID 31816286)
- zafirlukast inhibits the reaction [[[Oxygen deficiency co-treated with Blood Glucose deficiency] results in increased positive regulation of protein localization to nucleus] which affects the localization of RELA protein], in Brain, Microvessels, Endothelial Cells (PMID 31816286)
- zafirlukast inhibits the reaction [Leukotriene D4 results in increased smooth muscle contraction], in Respiratory System, Muscle, Smooth, Cells, Cultured (PMID 9730873)
